A compound

Properties:
- Formula: C6H14N2O3
- Exact mass: 162.1004
- Mol weight: 162.19

Reactions:
- GTP + this compound <=> GDP + 5-Phosphooxy-L-lysine (R03378, EC 2.7.1.81)

Pathways:
- Lysine degradation (map00310)
- Metabolic pathways (map01100)

Name of this compound: L-Hydroxylysine
KEGG compound C16741
Also called: 5-Hydroxy-L-lysine; L-erythro-5-Hydroxylysine; (5R)-5-Hydroxy-L-lysine

Cross-references:
- CAS: 1190-94-9
- PubChem: 96023265
- PDB-CCD: LYZ[PDBj]
- NIKKAJI: J38.540I
